palmitate biosynthesis I (type I fatty acid synthase) (MetaCyc pathway; reactions matched in BKMS-react)

1. dodecanoyl-[acp domain within a fatty acid synthase] + coenzyme A = lauroyl-CoA + holo-[acyl carrier protein] domain within a fatty acid synthase
   enzyme:  (EC 2.3.1)
   note: natural substrates, generic, protein
   ids: MetaCyc RXN-21717
2. dodecanoyl-[acp domain within a fatty acid synthase] + NADP+ = (2E)-dodec-2-enoyl-[acp domain within a fatty acid synthase] + NADPH + H+
   enzyme: fatty-acid synthase system (EC 2.3.1.85) [Homo sapiens FASN; Mus musculus Fasn]; fatty-acyl-CoA synthase system (EC 2.3.1.86) [Saccharomyces cerevisiae S288C FAS1, FAS2]
   note: natural substrates, protein
   ids: MetaCyc RXN66-633
3. dodecanoyl-[acp domain within a fatty acid synthase] + H2O = holo-[acyl carrier protein] domain within a fatty acid synthase + laurate + H+
   enzyme: dodecanoyl-[acyl-carrier-protein] hydrolase (EC 3.1.2.21)
   note: natural substrates, generic, protein
   ids: MetaCyc RXN66-634
4. dodecanoyl-[acp domain within a fatty acid synthase] + malonyl-CoA + H+ = 3-oxotetradecanoyl-[acp domain within a fatty acid synthase] + CO2 + coenzyme A
   enzyme: fatty-acid synthase system (EC 2.3.1.85) [Homo sapiens FASN; Mus musculus Fasn]; fatty-acyl-CoA synthase system (EC 2.3.1.86) [Saccharomyces cerevisiae S288C FAS1, FAS2]
   note: natural substrates, protein
   ids: MetaCyc RXN66-635
5. (3R)-3-hydroxybutanoyl-[acp domain within a fatty acid synthase] + NADP+ = acetoacetyl-[acp domain within a fatty acid synthase] + NADPH + H+
   enzyme: fatty-acid synthase system (EC 2.3.1.85) [Homo sapiens FASN; Mus musculus Fasn]; fatty-acyl-CoA synthase system (EC 2.3.1.86) [Saccharomyces cerevisiae S288C FAS1, FAS2]
   note: natural substrates, protein
   ids: MetaCyc RXN66-614
6. (3R)-3-hydroxybutanoyl-[acp domain within a fatty acid synthase] = (2E)-but-2-enoyl-[acp domain within a fatty acid synthase] + H2O
   enzyme: fatty-acid synthase system (EC 2.3.1.85) [Homo sapiens FASN; Mus musculus Fasn]; fatty-acyl-CoA synthase system (EC 2.3.1.86) [Saccharomyces cerevisiae S288C FAS1, FAS2]
   note: natural substrates, protein
   ids: MetaCyc RXN66-616
7. butanoyl-[acp domain within a fatty acid synthase] + NADP+ = (2E)-but-2-enoyl-[acp domain within a fatty acid synthase] + NADPH + H+
   enzyme: fatty-acid synthase system (EC 2.3.1.85) [Homo sapiens FASN; Mus musculus Fasn]; fatty-acyl-CoA synthase system (EC 2.3.1.86) [Saccharomyces cerevisiae S288C FAS1, FAS2]
   note: natural substrates, protein
   ids: MetaCyc RXN66-617
8. butanoyl-[acp domain within a fatty acid synthase] + malonyl-CoA + H+ = 3-oxohexanoyl-[acp domain within a fatty acid synthase] + CO2 + coenzyme A
   enzyme: fatty-acid synthase system (EC 2.3.1.85) [Homo sapiens FASN; Mus musculus Fasn]; fatty-acyl-CoA synthase system (EC 2.3.1.86) [Saccharomyces cerevisiae S288C FAS1, FAS2]
   note: natural substrates, protein
   ids: MetaCyc RXN66-618
9. hexanoyl-[acp domain within a fatty acid synthase] + malonyl-CoA + H+ = 3-oxooctanoyl-[acp domain within a fatty acid synthase] + CO2 + coenzyme A
   enzyme: fatty-acid synthase system (EC 2.3.1.85) [Homo sapiens FASN; Mus musculus Fasn]; fatty-acyl-CoA synthase system (EC 2.3.1.86) [Saccharomyces cerevisiae S288C FAS1, FAS2]
   note: natural substrates, protein
   ids: MetaCyc RXN66-622
10. octanoyl-[acp domain within a fatty acid synthase] + malonyl-CoA + H+ = 3-oxodecanoyl-[acp domain within a fatty acid synthase] + CO2 + coenzyme A
   enzyme: fatty-acid synthase system (EC 2.3.1.85) [Homo sapiens FASN; Mus musculus Fasn]; fatty-acyl-CoA synthase system (EC 2.3.1.86) [Saccharomyces cerevisiae S288C FAS1, FAS2]
   note: natural substrates, protein
   ids: MetaCyc RXN66-626
11. decanoyl-[acp domain within a fatty acid synthase] + malonyl-CoA + H+ = 3-oxododecanoyl-[acp domain within a fatty acid synthase] + CO2 + coenzyme A
   enzyme: fatty-acid synthase system (EC 2.3.1.85) [Homo sapiens FASN; Mus musculus Fasn]; fatty-acyl-CoA synthase system (EC 2.3.1.86) [Saccharomyces cerevisiae S288C FAS1, FAS2]
   note: natural substrates, protein
   ids: MetaCyc RXN66-630
12. myristoyl-[acp domain within a fatty acid synthase] + malonyl-CoA + H+ = 3-oxohexadecanoyl-[acp domain within a fatty acid synthase] + CO2 + coenzyme A
   enzyme: fatty-acid synthase system (EC 2.3.1.85) [Homo sapiens FASN; Mus musculus Fasn]; fatty-acyl-CoA synthase system (EC 2.3.1.86) [Saccharomyces cerevisiae S288C FAS1, FAS2]
   note: natural substrates, protein
   ids: MetaCyc RXN66-639
13. (3R)-3-hydroxyhexanoyl-[acp domain within a fatty acid synthase] + NADP+ = 3-oxohexanoyl-[acp domain within a fatty acid synthase] + NADPH + H+
   enzyme: fatty-acid synthase system (EC 2.3.1.85) [Homo sapiens FASN; Mus musculus Fasn]; fatty-acyl-CoA synthase system (EC 2.3.1.86) [Saccharomyces cerevisiae S288C FAS1, FAS2]
   note: natural substrates, protein
   ids: MetaCyc RXN66-619
14. (3R)-3-hydroxyhexanoyl-[acp domain within a fatty acid synthase] = (2E)-hex-2-enoyl-[acp domain within a fatty acid synthase] + H2O
   enzyme: fatty-acid synthase system (EC 2.3.1.85) [Homo sapiens FASN; Mus musculus Fasn]; fatty-acyl-CoA synthase system (EC 2.3.1.86) [Saccharomyces cerevisiae S288C FAS1, FAS2]
   note: natural substrates, protein
   ids: MetaCyc RXN66-620
15. hexanoyl-[acp domain within a fatty acid synthase] + NADP+ = (2E)-hex-2-enoyl-[acp domain within a fatty acid synthase] + NADPH + H+
   enzyme: fatty-acid synthase system (EC 2.3.1.85) [Homo sapiens FASN; Mus musculus Fasn]; fatty-acyl-CoA synthase system (EC 2.3.1.86) [Saccharomyces cerevisiae S288C FAS1, FAS2]
   note: natural substrates, protein
   ids: MetaCyc RXN66-621
16. (3R)-3-hydroxyoctanoyl-[acp domain within a fatty acid synthase] + NADP+ = 3-oxooctanoyl-[acp domain within a fatty acid synthase] + NADPH + H+
   enzyme: fatty-acid synthase system (EC 2.3.1.85) [Homo sapiens FASN; Mus musculus Fasn]; fatty-acyl-CoA synthase system (EC 2.3.1.86) [Saccharomyces cerevisiae S288C FAS1, FAS2]
   note: natural substrates, protein
   ids: MetaCyc RXN66-623
17. (3R)-3-hydroxyoctanoyl-[acp domain within a fatty acid synthase] = (2E)-oct-2-enoyl-[acp domain within a fatty acid synthase] + H2O
   enzyme: fatty-acid synthase system (EC 2.3.1.85) [Homo sapiens FASN; Mus musculus Fasn]; fatty-acyl-CoA synthase system (EC 2.3.1.86) [Saccharomyces cerevisiae S288C FAS1, FAS2]
   note: natural substrates, protein
   ids: MetaCyc RXN66-624
18. octanoyl-[acp domain within a fatty acid synthase] + NADP+ = (2E)-oct-2-enoyl-[acp domain within a fatty acid synthase] + NADPH + H+
   enzyme: fatty-acid synthase system (EC 2.3.1.85) [Homo sapiens FASN; Mus musculus Fasn]; fatty-acyl-CoA synthase system (EC 2.3.1.86) [Saccharomyces cerevisiae S288C FAS1, FAS2]
   note: natural substrates, protein
   ids: MetaCyc RXN66-625
19. (3R)-3-hydroxydecanoyl-[acp domain within a fatty acid synthase] + NADP+ = 3-oxodecanoyl-[acp domain within a fatty acid synthase] + NADPH + H+
   enzyme: fatty-acid synthase system (EC 2.3.1.85) [Homo sapiens FASN; Mus musculus Fasn]; fatty-acyl-CoA synthase system (EC 2.3.1.86) [Saccharomyces cerevisiae S288C FAS1, FAS2]
   note: natural substrates, protein
   ids: MetaCyc RXN66-627
20. (3R)-3-hydroxydecanoyl-[acp domain within a fatty acid synthase] = (2E)-dec-2-enoyl-[acp domain within a fatty acid synthase] + H2O
   enzyme: fatty-acid synthase system (EC 2.3.1.85) [Homo sapiens FASN; Mus musculus Fasn]; fatty-acyl-CoA synthase system (EC 2.3.1.86) [Saccharomyces cerevisiae S288C FAS1, FAS2]
   note: natural substrates, protein
   ids: MetaCyc RXN66-628
21. decanoyl-[acp domain within a fatty acid synthase] + NADP+ = (2E)-dec-2-enoyl-[acp domain within a fatty acid synthase] + NADPH + H+
   enzyme: fatty-acid synthase system (EC 2.3.1.85) [Homo sapiens FASN; Mus musculus Fasn]; fatty-acyl-CoA synthase system (EC 2.3.1.86) [Saccharomyces cerevisiae S288C FAS1, FAS2]
   note: natural substrates, protein
   ids: MetaCyc RXN66-629
22. (3R)-3-hydroxydodecanoyl-[acp domain within a fatty acid synthase] + NADP+ = 3-oxododecanoyl-[acp domain within a fatty acid synthase] + NADPH + H+
   enzyme: fatty-acid synthase system (EC 2.3.1.85) [Homo sapiens FASN; Mus musculus Fasn]; fatty-acyl-CoA synthase system (EC 2.3.1.86) [Saccharomyces cerevisiae S288C FAS1, FAS2]
   note: natural substrates, protein
   ids: MetaCyc RXN66-631
23. (3R)-3-hydroxydodecanoyl-[acp domain within a fatty acid synthase] = (2E)-dodec-2-enoyl-[acp domain within a fatty acid synthase] + H2O
   enzyme: fatty-acid synthase system (EC 2.3.1.85) [Homo sapiens FASN; Mus musculus Fasn]; fatty-acyl-CoA synthase system (EC 2.3.1.86) [Saccharomyces cerevisiae S288C FAS1, FAS2]
   note: natural substrates, protein
   ids: MetaCyc RXN66-632
24. (3R)-3-hydroxytetradecanoyl-[acp domain within a fatty acid synthase] + NADP+ = 3-oxotetradecanoyl-[acp domain within a fatty acid synthase] + NADPH + H+
   enzyme: fatty-acid synthase system (EC 2.3.1.85) [Homo sapiens FASN; Mus musculus Fasn]; fatty-acyl-CoA synthase system (EC 2.3.1.86) [Saccharomyces cerevisiae S288C FAS1, FAS2]
   note: natural substrates, protein
   ids: MetaCyc RXN66-636
25. (3R)-3-hydroxytetradecanoyl-[acp domain within a fatty acid synthase] = (2E)-tetradec-2-enoyl-[acp domain within a fatty acid synthase] + H2O
   enzyme: fatty-acid synthase system (EC 2.3.1.85) [Homo sapiens FASN; Mus musculus Fasn]; fatty-acyl-CoA synthase system (EC 2.3.1.86) [Saccharomyces cerevisiae S288C FAS1, FAS2]
   note: natural substrates, protein
   ids: MetaCyc RXN66-637
26. myristoyl-[acp domain within a fatty acid synthase] + NADP+ = (2E)-tetradec-2-enoyl-[acp domain within a fatty acid synthase] + NADPH + H+
   enzyme: fatty-acid synthase system (EC 2.3.1.85) [Homo sapiens FASN; Mus musculus Fasn]; fatty-acyl-CoA synthase system (EC 2.3.1.86) [Saccharomyces cerevisiae S288C FAS1, FAS2]
   note: natural substrates, protein
   ids: MetaCyc RXN66-638
27. (3R)-3-hydroxyhexadecanoyl-[acp domain within a fatty acid synthase] + NADP+ = 3-oxohexadecanoyl-[acp domain within a fatty acid synthase] + NADPH + H+
   enzyme: fatty-acid synthase system (EC 2.3.1.85) [Homo sapiens FASN; Mus musculus Fasn]; fatty-acyl-CoA synthase system (EC 2.3.1.86) [Saccharomyces cerevisiae S288C FAS1, FAS2]
   note: natural substrates, protein
   ids: MetaCyc RXN66-640
28. (3R)-3-hydroxyhexadecanoyl-[acp domain within a fatty acid synthase] = (2E)-hexadec-2-enoyl-[acp domain within a fatty acid synthase] + H2O
   enzyme: fatty-acid synthase system (EC 2.3.1.85) [Homo sapiens FASN; Mus musculus Fasn]; fatty-acyl-CoA synthase system (EC 2.3.1.86) [Saccharomyces cerevisiae S288C FAS1, FAS2]
   note: natural substrates, protein
   ids: MetaCyc RXN66-641
29. palmitoyl-[acp domain within a fatty acid synthase] + NADP+ = (2E)-hexadec-2-enoyl-[acp domain within a fatty acid synthase] + NADPH + H+
   enzyme: fatty-acid synthase system (EC 2.3.1.85) [Homo sapiens FASN; Mus musculus Fasn]; fatty-acyl-CoA synthase system (EC 2.3.1.86) [Saccharomyces cerevisiae S288C FAS1, FAS2]
   note: natural substrates, protein
   ids: MetaCyc RXN66-642
30. palmitoyl-[acp domain within a fatty acid synthase] + H2O = palmitate + holo-[acyl carrier protein] domain within a fatty acid synthase + H+
   enzyme: oleoyl-[acyl-carrier-protein] hydrolase (EC 3.1.2.14) [Homo sapiens FASN, OLAH; Mus musculus Fasn, Olah; Saccharomyces cerevisiae S288C FAS1; Escherichia coli K-12 tesA; Arabidopsis thaliana FATA, FATA2]
   note: natural substrates, generic, protein
   ids: MetaCyc RXN66-643
31. palmitoyl-[acp domain within a fatty acid synthase] + coenzyme A = palmitoyl-CoA + holo-[acyl carrier protein] domain within a fatty acid synthase
   enzyme:  (EC 2.3.1)
   note: natural substrates, generic, protein
   ids: MetaCyc RXN66-644
Gene names in square brackets are Swiss-Prot proteins with that EC number.